Caption: Effect of TGR5 activation on liver inflammation. Activation arrows are indicated in black and inhibition arrows in red. AKT-mTOR: protein kinase B—mammalian target of rapamycin signaling pathway; CA: cholic acid; CDCA: chenodeoxycholic acid; DCA: deoxycholic acid; IκBα: nuclear factor of kappa light polypeptide gene enhancer in B-cells inhibitor, alpha; LCA: lithocholic acid; NF-κB: nuclear factor kappa-light-chain-enhancer of activated B cells; NLRP3: NOD-, LRR- and pyrin domain–containing protein 3; TGR5: takeda-G-protein-receptor-5
Paper: Bile acids and their receptors: modulators and therapeutic targets in liver inflammation. Anna Bertolini, et al. Semin Immunopathol. 2022;44(4):547-564. PMC9256560, F4
Pathway figure: Bile acids and their receptors: modulators and therapeutic targets in liver inflammation
